conserved hypothetical protein (PA0422)

Organism: Pseudomonas aeruginosa PAO1
Location: Cytoplasmic Membrane
General function: respiratory electron transport chain